Published model iPP668: Aminosugars metabolism
Organism: an organism that the file does not name
2 reactions.
The model file names no subsystems; reactions are grouped by the subsystem or pathway that their identifiers have in BiGG, VMH, KEGG or MetaCyc, so a group may be only a fragment of its pathway.

1. N acetylglucosamine 6 phosphate synthase (ACGAM6PS), EC 2.3.1.4
   accoa + gam6p ⇌ acgam6p + coa + h  (cytoplasm)

2. Phosphoacetylglucosamine mutase (ACGAMPM), EC 5.4.2.3
   acgam6p ⇌ acgam1p  (cytoplasm)